One subsystem of iECNA114_1301, a genome-scale metabolic model of Escherichia coli NA114: 1 reaction and 1 gene.
The model file names no subsystems; reactions are grouped by the subsystem or pathway that their identifiers have in BiGG, VMH, KEGG or MetaCyc, so a group may be only a fragment of its pathway.

reaction | equation | compartment | EC | gene rule | PMID
Superoxide dismutase | 2 H+ + 2 Superoxide anion → Hydrogen peroxide + O2 | periplasm | 1.15.1.1 | ECNA114_1694 | - Closed in the default model.

Subsystem: superoxide radicals degradation